CWP2 (SGD:S000001956)
Organism: Saccharomyces cerevisiae S288C
Type: Gene Ontology causal activity model

Annotated activities:
- CWP2 acts in fungal-type cell wall organization [mutant phenotype: PMID 31537451]
- CWP2 has structural constituent of cell wall [direct assay: PMID 7768807]
Other statements:
- CWP2 (located in cytosol) [high throughput direct assay: PMID 26928762]
- CWP2 (located in fungal-type cell wall) [direct assay: PMID 11956747]